(3S,5R,6R)-3,5-dihydroxy-6,7-didehydro-5,6-dihydro-9-apo-beta-caroten-9-one (cpd24752) in ModelSEED biochemistry

formula C13H20O3, charge 0, mass 224.0; SMILES CC(=O)C=C=C1C(C)(C)C[C@H](O)C[C@@]1(C)O; InChIKey QMXLZUOHZGYGDY-JBGXHEPSSA-N

Synonyms: grasshopper ketone

MetaCyc CPD-7201

Formed in:
- O2 + 9'-cis-Neoxanthin => 5,6-epoxy-3-hydroxy-12'-apo-beta-caroten-12'-al + (3S,5R,6R)-3,5-dihydroxy-6,7-didehydro-5,6-dihydro-9-apo-beta-caroten-9-one (rxn24502, EC 1.14.99.-)
- O2 + 3,5-dihydroxy-6,7-didehydro-12'-apo-beta-caroten-12'-al => (3S,5R,6R)-3,5-dihydroxy-6,7-didehydro-5,6-dihydro-9-apo-beta-caroten-9-one + 4,9-dimethyldodeca-2,4,6,8,10-pentaene-1,12-dial (rxn24504, EC 1.14.99.-)